One subsystem of Fuentealb2016 - Genome-scale metabolic reconstruction (iPF215) of Piscirickettsia salmonis LF-89 (BioModels MODEL1610250000), a genome-scale metabolic model of Piscirickettsia salmonis: 1 reaction.

reaction | equation | compartment | EC | gene rule | PMID
L-phenylalanine | L-Phenylalanine → L-Phenylalanine (cpd00066_c0_c) | cytoplasm | - | - | -

Subsystem: 0-importe aa phe